SynGO synapse annotation of Syt1
Organism: Rattus norvegicus
Type: Gene Ontology causal activity model
Rationale: Figure 1D: Quantitative analysis of synaptotagmin 1 immunogold labeling over presynaptic terminal cytoplasm at synapses in the hippocampus of synaptotagmin 1 KO and WT mice. Figure 2A: Ultrastructural examination by immunogold EM show SYT1 localization to the presynaptic cytosol, presynaptic active zone, PSD, postsynaptic cytosol and the postsynaptic membrane (quantified in figure 3) Figure 2B: Ultrastructural examination by immunogold EM shows association of SYT1 to postsynaptic vesicles. Figure 2D-I: confirmation of postsynaptic localization of SYT1 with IF on dissociated hippocampal culture, co-staining with PSD95.. Experimental description: From M&M: "Anti-synaptotagmin 1 was raised in rabbit and used at for electron microscopy, light microscopy and immunofluorescence. Anti-synaptotagmin 1 (Millipore, MA, Cat#AB5600) was used for EM." Antibody specificity control shown in Figure 1.
Gene products: Syt1

Annotated activities:
1. activity of Syt1 [cell-based assay, electron microscopy, immunodetection assay, microscopy: PMID 28686803]
   occurs in: presynaptic cytosol (part of hippocampal formation) [PMID 28686803]